SIDT1
Organism: Homo sapiens

Complexes listed under this subunit:
1. SIDT1 x2 [PDB; PDB:8kcw, PDB:8woq, PDB:8wor, PDB:8wos, PDB:8jun, PDB:8jul, PDB:8k1d, PDB:8k13]